Automatic matches of the figure's words to Homo sapiens gene names (unchecked): BCR, SRC, PLCG2

Caption: Schematic representation of the BCR signaling pathway demonstrating the ibrutinib sensitivity of BTK C481 variants and their impact on downstream signaling. Stimulation of the BCR induces phosphorylation of BTK tyrosine 551 through SFKs, and of tyrosine 223 via autophosphorylation. Activated BTK also phosphorylates its downstream substrate, PLCγ2, which in turn promotes the production of the signaling mediators that ultimately promote survival, proliferation and homing. Phosphorylations are denoted with an encircled P; those with white background depict phosphorylations independent of BTK catalysis, whereas those with yellow background mark those induced by BTK. BTK C481 variants show differential catalytic activity. When C481 is substituted by R, F, W or Y the resulting proteins become catalytically inactive, as demonstrated by severely compromised phosphorylation of both Y551 and Y223. C481S and T variants are substantially phosphorylated at both tyrosines, and they potently phosphorylate PLCγ2. The effect of ibrutinib is depicted according to the inhibitory concentration required (0.5 μM and ⩾4 μm) for an effect on BTK pY223 and with the activity on PLCγ2 pY753 being considered similar. Overall, 0.4 μm is the concentration detected in patients, whereas the catalytic activity of C481S and T is only inhibited by ⩾4 μm of ibrutinib. The G variant is weakly phosphorylated at Y223 and Y551, and barely phosphorylates PLCγ2. The effect of ibrutinib on C481G was not analyzed, as its catalytic activity was considered insufficient.
Paper: Substitution scanning identifies a novel, catalytically active ibrutinib-resistant BTK cysteine 481 to threonine (C481T) variant. A Hamasy, et al. Leukemia. 2017 Jan;31(1):177-185. PMC5220130, F7
Pathway figure: Schematic representation of the BCR signaling pathway demonstrating the ibrutinib sensitivity of BTK C481 variants and their impact on downstream signaling
